OptFlux repository model iCY1106: Amino Acid Metabolism:Phenylalanine, tyrosine and tryptophan biosynthesis
Organism: an organism that the file does not name
14 reactions and 15 genes.

- H2O + phosphoenolpyruvate + d-erythrose 4-phosphate -> orthophosphate + 2-dehydro-3-deoxy-d-arabino-heptonate 7-phosphate in the cytoplasm. 3-deoxy-7-phosphoheptulonate synthase (EC 2.5.1.54), encoded by (MA-067-294) or (MA-073-621) or (MA-073-262) or (MA-111-29) or (MA-120-593).
- H+ + 2-dehydro-3-deoxy-d-arabino-heptonate 7-phosphate -> orthophosphate + 3-dehydroquinate in the cytoplasm. 3-dehydroquinate synthase (EC 4.2.3.4), encoded by MA-320-159.
- 3-dehydroquinate -> H2O + 3-dehydroshikimate in the cytoplasm. 3-dehydroquinate dehydratase 1 (EC 4.2.1.10), encoded by MA-320-159.
- H+ + NADPH + 3-dehydroshikimate -> NADP+ + shikimate in the cytoplasm. shikimate dehydrogenase (EC 1.1.1.25), encoded by MA-320-159.
- adenosine 5'-triphosphate + shikimate -> H+ + adenosine 5'-diphosphate + shikimate 3-phosphate in the cytoplasm. shikimate kinase (EC 2.7.1.71), encoded by MA-320-159.
- phosphoenolpyruvate + shikimate 3-phosphate -> orthophosphate + 5-o-(1-carboxyvinyl)-3-phosphoshikimate in the cytoplasm. 3-phosphoshikimate 1-carboxyvinyltransferase (EC 2.5.1.19), encoded by MA-320-159.
- H+ + 5-o-(1-carboxyvinyl)-3-phosphoshikimate -> orthophosphate + chorismate in the cytoplasm. chorismate synthase (EC 4.2.3.5), encoded by MA-139-157.
- l-glutamine + chorismate -> H+ + pyruvate + l-glutamate + anthranilate in the cytoplasm. Anthranilate synthase (EC 4.1.3.27), encoded by (MA-334-434) or (MA-162-308).
- 5-phospho-alpha-d-ribose 1-diphosphate + anthranilate -> diphosphate + n-(5-phospho-d-ribosyl)anthranilate in the cytoplasm. anthranilate phosphoribosyltransferase (EC 2.4.2.18), encoded by MA-073-62.
- chorismate -> prephenate in the cytoplasm. Chorismate mutase (EC 5.4.99.5), encoded by MA-297-40.
- NADP+ + prephenate -> NADPH + CO2 + 4-hydroxyphenylpyruvate in the cytoplasm. Prephenate dehydrogenase (NADP[c] +) (EC 1.3.1.13), encoded by MA-139-99.
- H+ + prephenate -> H2O + CO2 + phenylpyruvate in the cytoplasm. Prephenate dehydratase (EC 4.2.1.51), encoded by (MA-090-443) or (MA-055-29).
- H+ + 5-o-(1-carboxyvinyl)-3-phosphoshikimate -> orthophosphate + chorismate in the mitochondrion. chorismate synthase (EC 4.2.3.5), encoded by MA-139-157.
- H+ + l-serine + 1-(indol-3-yl)glycerol 3-phosphate -> H2O + d-glyceraldehyde 3-phosphate + l-tryptophan in the cytoplasm. tryptophan synthase (EC 4.2.1.20), encoded by MA-213-547.

Genes: MA-067-294, MA-073-621, MA-073-262, MA-111-29, MA-120-593, MA-320-159, MA-139-157, MA-334-434, MA-162-308, MA-073-62, MA-213-547, MA-297-40, MA-139-99, MA-090-443, MA-055-29